# (Gal)1 (GlcNAc)1 (Neu5Gc)1
KEGG glycan G11204

## Properties
- Mass: 690.6
- Composition: (Gal)1 (GlcNAc)1 (Neu5Gc)1

## Cross-references
- CCSD
- GlyTouCan: G48236KP
- JCGGDB: JCGG-STR015439
